3-methylchrysene
Rattus norvegicus, Comparative Toxicogenomics Database, MeSH C529617

3-methylchrysene analog results in increased activity of protein:
- Ahr (PMID 25500124)

3-methylchrysene results in increased activity of protein:
- Ahr (PMID 25500124)
